# Autoinflammatory-pancytopenia syndrome
KEGG disease H02608
Category: Immune system disease

Autoinflammatory-pancytopenia syndrome (AIPCS) is an autosomal recessive disorder characterized by variably demonstrating severe neonatal anemia, membranoproliferative glomerulonephritis, liver fibrosis, deforming arthropathy, and increased anti-DNA antibodies. Studies have identified mutations in DNASE2, associated with a loss of DNase II endonuclease activity causing type I interferonopathy.

Genes:
DNASE2 (deoxyribonuclease 2, lysosomal)

Pathways:
Cytosolic DNA-sensing pathway (hsa04623)

Networks:
CGAS-STING signaling (nt06520)

Classification:
Human diseases in ICD-11 classification > 03 Diseases of the blood or blood-forming organs > Anaemias or other erythrocyte disorders > 3A70  Aplastic anaemia
Pathway-based classification of diseases > Immune system > nt06520  CGAS-STING signaling

Cross-references:
ICD-11: 3A70.0
OMIM: 619858

References:
Rodero MP et al. Type I interferon-mediated autoinflammation due to DNase II deficiency. Nat Commun 8:2176 (2017) doi:10.1038/s41467-017-01932-3
MacLauchlan S et al. Intracellular Sensing of DNA in Autoinflammation and Autoimmunity. Arthritis Rheumatol 74:1615-1624 (2022) doi:10.1002/art.42256
